Reduction, Cumulative fecundity and spawning leads to Decrease, Population growth rate
Key event relationship 94, AOP-Wiki
Upstream event: Reduction, Cumulative fecundity and spawning
Downstream event: Decrease, Population growth rate

Taxa (evidence): fathead minnow (moderate)
Life stages: All life stages
Sex: Unspecific

Part of:
- Androgen receptor agonism leading to reproductive dysfunction (in repeat-spawning fish) (AOP 23)
- Aromatase inhibition leading to reproductive dysfunction (AOP 25)
- Estrogen receptor antagonism leading to reproductive dysfunction (AOP 30)
- Prolyl hydroxylase inhibition leading to reproductive dysfunction via increased HIF1 heterodimer formation (AOP 122)
- Unknown MIE leading to reproductive dysfunction via increased HIF-1alpha transcription (AOP 123)
- Deposition of energy leading to population decline via DNA strand breaks and follicular atresia (AOP 216)
- Deposition of energy leading to population decline via DNA strand breaks and oocyte apoptosis (AOP 238)
- Inhibition of 5α-reductase leading to decreased population growth rate via impaired fecundity in female fish (AOP 289)
- Deposition of energy leading to population decline via DNA oxidation and follicular atresia (AOP 299)
- Embryonic Activation of the AHR leading to Reproductive failure, via epigenetic down-regulation of GnRHR (AOP 310)
- Deposition of energy leading to population decline via DNA oxidation and oocyte apoptosis (AOP 311)
- Oxidative Stress in the Fish Ovary Leads to Reproductive Impairment via Reduced Vitellogenin Production (AOP 540)

Description:
SEE BIOLOGICAL PLAUSIBILITY BELOW

Weight of evidence:
Updated 03/20/2017

Biological plausibility:
Using a relatively simple density-dependent population model and assuming constant young of year survival with no immigration/emigration, reductions in cumulative fecundity have been predicted to yield declines in population size over time (Miller and Ankley 2004). Under real-world environmental conditions, outcomes may vary depending on how well conditions conform with model assumptions. Nonetheless, cumulative fecundity can be considered one vital rate that contributes to overall population trajectories (Kramer et al. 2011).

Empirical evidence:
- Using a relatively simple density-dependent population model and assuming constant young of year survival with no immigration/emigration, reductions in cumulative fecundity have been predicted to yield declines in population size over time (Miller and Ankley 2004). However, it should be noted that the model was constructed in such a way that predicted population size is dependent on cumulative fecundity, therefore this is a fairly weak form of empirical support.
- In a study in which an entire lake was treated with 17alpha-ethynyl estradiol, Kidd et al. (2007) declines in fathead minnow population size were associated with signs of reduced fecundity.

Uncertainties and inconsistencies:
- Wester et al. (2003) and references cited therein suggest that although egg production is an endpoint of demographic significance, incomplete reductions of egg production may not translate in a simple manner to population reductions. Compensatory effects of reduced predation and reduced competition for limited food and/or habitat resources may offset the effects of incomplete reductions in egg production.
- Fish and other egg laying animals employ a diverse range of reproductive strategies and life histories. The nature of the relationship between reduced spawning frequency and cumulative fecundity and overall population trajectories will depend heavily on the life history and reproductive strategy of the species in question. Relationships developed for one species will not necessarily hold for other species, particularly those with differing life histories.

Quantitative understanding:
- Cumulative fecundity is one example of a vital rate that can influence population size over time. A variety of population model constructs can be adapted to utilize measurements or estimates of cumulative fecundity as a predictor of population trends over time (e.g., (Miller and Ankley 2004; Miller et al. 2013).
- The model of Miller et al. 20014 uses a relatively simple density-dependent population model and assuming constant young of year survival with no immigration/emigration, use measures of cumulative fecundity to predict relative change in in population size over time (Miller and Ankley 2004).

Taxonomic applicability:
Spawning generally refers to the release of eggs and/or sperm into water, generally by aquatic or semi-aquatic organisms. Consequently, by definition, this KER is likely applicable only to organisms that spend a portion of their life-cycle in or near aquatic environments.

References:
- Kidd KA, Blanchfield KH, Palace VP, Evans RE, Lazorchak JM, Flick RW. 2007. Collapse of a fish population after exposure to a synthetic estrogen. PNAS 104:8897-8901.
- Kramer VJ, Etterson MA, Hecker M, Murphy CA, Roesijadi G, Spade DJ, Spromberg JA, Wang M, Ankley GT. Adverse outcome pathways and ecological risk assessment: bridging to population-level effects. Environ Toxicol Chem. 2011 Jan;30(1):64-76. doi: 10.1002/etc.375. PubMed PMID: 20963853
- Miller DH, Ankley GT. 2004. Modeling impacts on populations: fathead minnow (Pimephales promelas) exposure to the endocrine disruptor 17b-trenbolone as a case study. Ecotoxicology and Environmental Safety 59: 1-9.
- Miller DH, Tietge JE, McMaster ME, Munkittrick KR, Xia X, Ankley GT. 2013. Assessment of Status of White Sucker (Catostomus Commersoni) Populations Exposed to Bleached Kraft Pulp Mill Effluent. Environmental toxicology and chemistry / SETAC (in press).
- Wester P, van den Brandhof E, Vos J, van der Ven L. 2003. Identification of endocrine disruptive effects in the aquatic environment - a partial life cycle assay with zebrafish. (RIVM Report). Bilthoven, the Netherlands: Joint Dutch Environment Ministry.